Organism: Bacillus pumilus (strain SAFR-032)

Sub-pathway: D-ribose 5-phosphate from beta-D-ribopyranose
Step 1 of 2: D-ribose pyranase, gene rbsD (BPUM_3265), UniProt A8FI51, EC 5.4.99.62
  beta-D-ribopyranose = beta-D-ribofuranose [RHEA:25432]
  Location: Cytoplasm
  Function: Catalyzes the interconversion of beta-pyran and beta-furan forms of D-ribose.
  Evidence for the pathway: by sequence model

Pathway: D-ribose degradation (carbohydrate metabolism) in Bacillus pumilus (strain SAFR-032).
